Curated chemical-gene interactions, Comparative Toxicogenomics Database
Organism: Homo sapiens

Effects on cell and tissue processes:
- the compound results in decreased cell population proliferation, in Intestine, Large, Cell Line, Tumor (PMID 25944804)

Compound: dibenzo(b,f)oxepin-10-ylmethyl-methyl-prop-2-ynyl-amine (MeSH C111178)
